# ramelteon
Type: synthetic organic, approved drug

Targets:
1. MT1 receptor [MTNR1A] (agonist, full agonist, non-selective; pKi 10.9; human; PMID 15695169)
2. MT2 receptor [MTNR1B] (agonist, full agonist, non-selective; pKi 10.0; human; PMID 15695169, 21182402)